UMP biosynthesis via de novo pathway in Desulforamulus reducens (strain ATCC BAA-1160 / DSM 100696 / MI-1) (Desulfotomaculum reducens)

Class: Pyrimidine metabolism

Sub-pathway: (S)-dihydroorotate from bicarbonate
Step 2 of 3: Aspartate carbamoyltransferase catalytic subunit, gene pyrB (Dred_1681), UniProt A4J555, EC 2.1.3.2
  carbamoyl phosphate + L-aspartate = N-carbamoyl-L-aspartate + phosphate + H(+) [RHEA:20013]
  Evidence for the pathway: by sequence model
Step 3 of 3: Dihydroorotase, gene pyrC (Dred_1682), UniProt A4J556, EC 3.5.2.3
  (S)-dihydroorotate + H2O = N-carbamoyl-L-aspartate + H(+) [RHEA:24296]
  Cofactors: Zn(2+)
  Evidence for the pathway: by sequence model

Sub-pathway: orotate from (S)-dihydroorotate (NAD(+) route)
Step 1 of 1: Dihydroorotate dehydrogenase B (NAD(+)), catalytic subunit, gene pyrD (Dred_1686), UniProt A4J560, EC 1.3.1.14
  (S)-dihydroorotate + NAD(+) = orotate + NADH + H(+) [RHEA:13513]
  Cofactors: FMN
  Location: Cytoplasm
  Function: Catalyzes the conversion of dihydroorotate to orotate with NAD(+) as electron acceptor.
  Function: Together with PyrK, also forms a metal reductase complex able to reduce Fe(III)-chelates to Fe(II)-chelates, as well as soluble Cr(VI) and U(VI), using NADH as electron donor. To a lesser extent, can also use NADPH as an electron donor. Is unable to reduce riboflavin and FMN with NADH as electron donor. May have an in vivo role in metal reduction in D.reducens, which is an organism capable of reducing contaminant heavy metals and radionuclides.
Step 1 of 1: Dihydroorotate dehydrogenase B (NAD(+)), electron transfer subunit, gene pyrK (Dred_1685), UniProt A4J559
  Cofactors: FAD, [2Fe-2S] cluster
  Location: Cytoplasm
  Function: Responsible for channeling the electrons from the oxidation of dihydroorotate from the FMN redox center in the PyrD type B subunit to the ultimate electron acceptor NAD(+).
  Function: Together with PyrD, also forms a metal reductase complex able to reduce Fe(III)-chelates to Fe(II)-chelates, as well as soluble Cr(VI) and U(VI), using NADH as electron donor. To a lesser extent, can also use NADPH as an electron donor. Is unable to reduce riboflavin and FMN with NADH as electron donor. May have an in vivo role in metal reduction in D.reducens, which is an organism capable of reducing contaminant heavy metals and radionuclides.
  Evidence for the pathway: by sequence model

Sub-pathway: UMP from orotate
Step 1 of 2: Orotate phosphoribosyltransferase, gene pyrE (Dred_1689), UniProt A4J563, EC 2.4.2.10
  orotidine 5'-phosphate + diphosphate = orotate + 5-phospho-alpha-D-ribose 1-diphosphate [RHEA:10380]
  Cofactors: Mg(2+)
  Function: Catalyzes the transfer of a ribosyl phosphate group from 5-phosphoribose 1-diphosphate to orotate, leading to the formation of orotidine monophosphate (OMP).
  Evidence for the pathway: by sequence model
